Regulator: NEDD4L (NEDD4 like E3 ubiquitin protein ligase)
Species: Homo sapiens
Database: CollecTRI2
Regulator class: candidate transcription cofactor
Content: signed links from curated resources and from text mining of abstracts (ExTRI2); counts in brackets are statements of an increase or a decrease

Activated targets (15):
- AKT1 (AKT serine/threonine kinase 1): ExTRI2; PMID 27339899
- F2R (coagulation factor II thrombin receptor): ExTRI2; PMID 26391660
- LATS1 (large tumor suppressor kinase 1): ExTRI2; PMID 33058421
- MAPK14 (mitogen-activated protein kinase 14): ExTRI2; PMID 26391660
- MTMR4 (myotubularin related protein 4): ExTRI2; PMID 32173736
- NDFIP2 (Nedd4 family interacting protein 2): ExTRI2; PMID 15252135
- ORAI1 (ORAI calcium release-activated calcium modulator 1): ExTRI2; PMID 22682960, 29807219, 31979185
- P2RY1 (purinergic receptor P2Y1): ExTRI2; PMID 30232011
- PINK1 (PTEN induced kinase 1): ExTRI2; PMID 32140098
- PTEN (phosphatase and tensin homolog): ExTRI2; PMID 22462691
- REN (renin): ExTRI2; PMID 17487281
- SLC6A3 (solute carrier family 6 member 3): ExTRI2 (3 up, 0 down); PMID 21212261, 20051513, 16885233
- SLC7A5 (solute carrier family 7 member 5): ExTRI2; PMID 31728037
- SMAD4 (SMAD family member 4): ExTRI2; PMID 22462691
- SNCA (synuclein alpha): ExTRI2; PMID 21953697

Repressed targets (44):
- AMOTL1 (angiomotin like 1): ExTRI2 (0 up, 2 down); PMID 22558212
- ATF2 (activating transcription factor 2): ExTRI2; PMID 36136271
- AVIL (advillin): ExTRI2; PMID 19759160
- CCNA2 (cyclin A2): ExTRI2; PMID 30947518
- CCNB1 (cyclin B1): ExTRI2; PMID 30947518
- CD274 (CD274 molecule): ExTRI2 (0 up, 3 down); PMID 35353342
- CFTR (CF transmembrane conductance regulator): ExTRI2 (1 up, 2 down); PMID 22904170, 27378758, 19617352, 28825630
- CRTC3 (CREB regulated transcription coactivator 3): ExTRI2; PMID 29505301
- CTNNB1 (catenin beta 1): ExTRI2; PMID 38052867
- DDR1 (discoidin domain receptor tyrosine kinase 1): ExTRI2; PMID 38052867
- EIF2AK4 (eukaryotic translation initiation factor 2 alpha kinase 4): ExTRI2; PMID 25589675
- FAP (fibroblast activation protein alpha): ExTRI2; PMID 34272325
- GJA1 (gap junction protein alpha 1): ExTRI2; PMID 38032389
- GLS (glutaminase): ExTRI2; PMID 35593463
- GPX4 (glutathione peroxidase 4): ExTRI2 (1 up, 1 down); PMID 37188685, 36618071
- HCN1 (hyperpolarization activated cyclic nucleotide gated potassium channel 1): ExTRI2; PMID 24451387
- HSPA5 (heat shock protein family A (Hsp70) member 5): ExTRI2; PMID 35802146
- IGLV2-18 (immunoglobulin lambda variable 2-18): ExTRI2; PMID 15217910
- KCNA3 (potassium voltage-gated channel subfamily A member 3): ExTRI2; PMID 27146988
- KCNE1 (potassium voltage-gated channel subfamily E regulatory subunit 1): ExTRI2; PMID 17289006
- KCNH2 (potassium voltage-gated channel subfamily H member 2): ExTRI2 (3 up, 11 down); PMID 22879586, 21463633, 23589291, 23792956, 24688054, 36059970, 27378758, 26363003 and 1 more
- KCNJ10 (potassium inwardly rectifying channel subfamily J member 10): ExTRI2 (0 up, 4 down); PMID 38032389, 29897283
- KCNQ1 (potassium voltage-gated channel subfamily Q member 1): ExTRI2; PMID 17289006, 22024150
- LPAR1 (lysophosphatidic acid receptor 1): ExTRI2 (0 up, 3 down); PMID 33847006
- NOTCH1 (notch receptor 1): ExTRI2; PMID 29662198
- NOTCH2 (notch receptor 2): ExTRI2; PMID 35646490
- OAT (ornithine aminotransferase): ExTRI2; PMID 29487013
- OCLN (occludin): ExTRI2; PMID 37044043
- PCP4 (Purkinje cell protein 4): ExTRI2; PMID 36644009
- PIK3CA (phosphatidylinositol-4,5-bisphosphate 3-kinase catalytic subunit alpha): ExTRI2 (0 up, 2 down); PMID 27339899
- SCN5A (sodium voltage-gated channel alpha subunit 5): ExTRI2 (3 up, 5 down); PMID 15217910, 12650886, 34086898, 37259226, 31900993, 29184507, 30772377
- SCNN1G (sodium channel epithelial 1 subunit gamma): ExTRI2 (0 up, 2 down); PMID 20237237, 17715136, 18322022
- SGK1 (serum/glucocorticoid regulated kinase 1): ExTRI2 (0 up, 3 down); PMID 15576372, 15109612
- SLC12A3 (solute carrier family 12 member 3): ExTRI2 (0 up, 6 down); PMID 24920754, 21852580, 25602517, 26241057
- SLC1A2 (solute carrier family 1 member 2): ExTRI2 (2 up, 2 down); PMID 22505712, 37203180
- SLC1A5 (solute carrier family 1 member 5): ExTRI2; PMID 35593463
- SLC22A11 (solute carrier family 22 member 11): ExTRI2 (1 up, 3 down); PMID 26740304, 30453017
- SLC22A6 (solute carrier family 22 member 6): ExTRI2 (1 up, 2 down); PMID 34663225, 28572241, 26823285
- SLC22A8 (solute carrier family 22 member 8): ExTRI2 (1 up, 1 down); PMID 29487013, 28608480
- SLC31A1 (solute carrier family 31 member 1): ExTRI2; PMID 34278744
- SLC9A3 (solute carrier family 9 member A3): ExTRI2 (0 up, 2 down); PMID 35444557, 25602517, 38047302
- TNK2 (tyrosine kinase non receptor 2): ExTRI2 (0 up, 2 down); PMID 19144635
- ULK1 (unc-51 like autophagy activating kinase 1): ExTRI2 (0 up, 3 down); PMID 35964538, 27932573, 34539897, 28820317
- YBX1 (Y-box binding protein 1): ExTRI2; PMID 36961927

Targets with no sign in the literature, given a negative sign by the database's default rules (24):
- CPNE1 (copine 1): ExTRI2; PMID 34743202
- SLC5A7 (solute carrier family 5 member 7): ExTRI2; PMID 22361880
- TFRC (transferrin receptor): ExTRI2; PMID 35613689
- AQP2 (aquaporin 2): ExTRI2; PMID 27199454
- MMP1 (matrix metallopeptidase 1): ExTRI2; PMID 21039987
- PHF8 (PHD finger protein 8): ExTRI2; PMID 36136271
- ART1 (ADP-ribosyltransferase 1): ExTRI2; PMID 35770973
- ERG (ETS transcription factor ERG): ExTRI2; PMID 23792956, 22879586
- ART4 (ADP-ribosyltransferase 4 (inactive) (Dombrock blood group)): ExTRI2; PMID 35770973
- ENO1 (enolase 1): ExTRI2; PMID 35316145
- BEST1 (bestrophin 1): ExTRI2; PMID 31036321
- ABCC1 (ATP binding cassette subfamily C member 1 (ABCC1 blood group)): ExTRI2; PMID 32140187
- MMP13 (matrix metallopeptidase 13): ExTRI2; PMID 21039987
- SLC7A11 (solute carrier family 7 member 11): ExTRI2; PMID 35252218
- SLC12A1 (solute carrier family 12 member 1): ExTRI2; PMID 25602517
- RCAN1 (regulator of calcineurin 1): ExTRI2; PMID 25546086
- GRIA1 (glutamate ionotropic receptor AMPA type subunit 1): ExTRI2; PMID 31320629
- VIM (vimentin): ExTRI2; PMID 32140187
- SCN9A (sodium voltage-gated channel alpha subunit 9): ExTRI2; PMID 38144259
- WNK1 (WNK lysine deficient protein kinase 1): ExTRI2; PMID 26241057
- SPHK2 (sphingosine kinase 2): ExTRI2; PMID 34305532
- NTRK1 (neurotrophic receptor tyrosine kinase 1): ExTRI2; PMID 21332718
- CLCN5 (Cl-/H+ antiporter 5): ExTRI2; PMID 12698368
- OGG1 (8-oxoguanine DNA glycosylase): ExTRI2; PMID 33282879
